Organism: Mammalia
Source: CORUM
Cell line: COS-7 cells, heart muscle
Purification: pull down
Reference: PMID 15277200

Subunits (3):
- Cav3: Caveolin-3
- Dlg1: Disks large homolog 1
- Kcna5: Potassium voltage-gated channel subfamily A member 5

Complex: Dlg1-Cav3-Kcna5 complex
The results show that a scaffolding complex containing Cav-3 and SAP97 can recruit Kv1.5 by means of multiple protein-protein interactions.
Synonyms: SAP97-Cav-3-Kv1.5 complex
Functions: protein complex assembly; plasma membrane; regulation of potassium ion transport; regulation of membrane potential
